Fenyramidol
KEGG drug group DG00777

## Class
- Musculo-skeletal system agent
- DG02029  Muscle relaxant
- DG01974  Centrally acting muscle relaxant

## Members
- D07953  Fenyramidol (INN)
- D00755  Phenyramidol hydrochloride (USAN)

## Comment
- ATC code: M03BX30
